Source: MiMeDB, the Microbial Metabolites Database

## Reactions (main precursor => main product)
GDP-4-Dehydro-6-deoxy-D-mannose => GDP-L-Fucose; found in 186 microbes; source VMH

Subsystem: Fructose and mannose metabolism